# hsa-miR-4709-5p

Organism: Homo sapiens
Source: miRTarBase
Content: experimentally tested microRNA to target interactions; genes are those of the organism named

Weak evidence from HITS-CLIP, PMID 19536157 (4):
TNRC6C, CCDC39, IDH3B, DTX4

Weak evidence from HITS-CLIP, PMID 23313552 (5):
- COL4A1 (collagen type IV alpha 1 chain)
- IER3IP1 (immediate early response 3 interacting protein 1)
- KIAA0040 (KIAA0040)
- SOD2 (superoxide dismutase 2)
- ZNF749 (zinc finger protein 749)

Weak evidence from HITS-CLIP, PMID 23824327 (11):
- CD226 (CD226 molecule)
- CSE1L (chromosome segregation 1 like)
- FBXL16 (F-box and leucine rich repeat protein 16)
- GRK3 (G protein-coupled receptor kinase 3)
- KCNN3 (potassium calcium-activated channel subfamily N member 3)
- NFE2L1 (NFE2 like bZIP transcription factor 1)
- OLFML2A (olfactomedin like 2A)
- RREB1 (ras responsive element binding protein 1)
- SPTBN2 (spectrin beta, non-erythrocytic 2)
- TRIM16L (tripartite motif containing 16 like (pseudogene))
- VSIG10 (V-set and immunoglobulin domain containing 10)

Weak evidence from HITS-CLIP, PMID 28735896 (2):
- ITPA (inosine triphosphatase)
- RASSF4 (Ras association domain family member 4)

Weak evidence from PAR-CLIP, PMID 20371350 (7):
SLC3A2 DCUN1D3 GBP2 RIPK4 TXNRD1 NR2F2 YTHDF1

Weak evidence from PAR-CLIP, PMID 21572407 (14):
- U2SURP (U2 snRNP associated SURP domain containing)
- GOSR1 (golgi SNAP receptor complex member 1)
- RGR (retinal G protein coupled receptor)
- F2RL2 (coagulation factor II thrombin receptor like 2)
- PCMTD1 (protein-L-isoaspartate (D-aspartate) O-methyltransferase domain containing 1)
- RSRC1 (arginine and serine rich coiled-coil 1)
- ASB16 (ankyrin repeat and SOCS box containing 16)
- HSPA1B (heat shock protein family A (Hsp70) member 1B)
- XIAP (X-linked inhibitor of apoptosis)
- CSNK1A1 (casein kinase 1 alpha 1)
- PLS1 (plastin 1)
- CD46 (CD46 molecule)
- ATG2B (autophagy related 2B)
- PNPO (pyridoxamine 5'-phosphate oxidase)

Weak evidence from PAR-CLIP, PMID 22012620 (9):
- CCNB1 (cyclin B1)
- DGKH (diacylglycerol kinase eta)
- G3BP1 (G3BP stress granule assembly factor 1)
- HOXA9 (homeobox A9)
- JARID2 (jumonji and AT-rich interaction domain containing 2)
- PARP11 (poly(ADP-ribose) polymerase family member 11)
- RAB18 (RAB18, member RAS oncogene family)
- SLC28A1 (solute carrier family 28 member 1)
- SLC6A13 (solute carrier family 6 member 13)

Weak evidence from PAR-CLIP, PMID 22100165 (1):
- NBPF8 (NBPF member 8)

Weak evidence from PAR-CLIP, PMID 22291592 (1):
- NALF2 (NALCN channel auxiliary factor 2)

Weak evidence from PAR-CLIP, PMID 23446348 (6):
- BTRC (beta-transducin repeat containing E3 ubiquitin protein ligase)
- GALK2 (galactokinase 2)
- PDPK1 (3-phosphoinositide dependent protein kinase 1)
- PTGES3 (prostaglandin E synthase 3)
- SMG1 (SMG1 nonsense mediated mRNA decay associated PI3K related kinase)
- UGDH (UDP-glucose 6-dehydrogenase)

Weak evidence from PAR-CLIP, PMID 23592263 (17):
ARHGAP22 CEBPD ILRUN L2HGDH MTAP NT5C1B NT5C1B-RDH14 PCBD2 POLR2D REL TM9SF1 TMEM37 VMP1 VPS37C WAC ZNF644 ZSWIM1

Weak evidence from PAR-CLIP, PMID 24398324 (4):
- BTG2 (BTG anti-proliferation factor 2)
- PPTC7 (protein phosphatase targeting COQ7)
- CCDC71L (coiled-coil domain containing 71 like)
- PTPN4 (protein tyrosine phosphatase non-receptor type 4)

Weak evidence from PAR-CLIP, PMID 26701625 (4):
E2F6 KLHL21 NPM1 SCD

Weak evidence from PAR-CLIP, PMID 27292025 (5):
- AP1G1 (adaptor related protein complex 1 subunit gamma 1)
- C5orf46 (chromosome 5 open reading frame 46)
- GMNN (geminin DNA replication inhibitor)
- LDLR (low density lipoprotein receptor)
- ZNF219 (zinc finger protein 219)
